Pathway figure: Macrophage signaling network scores for seven-month smoke vs seven-month fresh air using the E-MTAB-3150 dataset
Paper: Community-Reviewed Biological Network Models for Toxicology and Drug Discovery Applications. , et al. Gene Regul Syst Bio. 2016;10:51-66. PMC4944831, F6
Text mining of the figure suggests these Homo sapiens genes: MAPK10, MAPK8, MAPK9

Caption: Macrophage signaling network scores for seven-month smoke vs seven-month fresh air using the E-MTAB-3150 dataset. A selection from the TopoNPA-scored version is shown. Arrow edge indicates a positive relationship, while ball and stick edge indicates a negative relationship (includes causal and correlative statements). Nodes are colored by NPA score; yellow indicates inferred increase and blue indicates inferred decrease. Darker colors denote higher magnitude scores. Leading nodes contribute to 80% of the network score and are denoted by their shapes outlined in gray. Nodes added within this section of the network during the NVC process are labeled in red. Nodes boxed in yellow reflect prediction of TLR pathway.
